CTP biosynthesis via de novo pathway in Psychrobacter cryohalolentis (strain ATCC BAA-1226 / DSM 17306 / VKM B-2378 / K5)

Class: Pyrimidine metabolism

Sub-pathway: UDP from UMP (UMPK route)
Step 1 of 1: Uridylate kinase, gene pyrH (Pcryo_1714), UniProt Q1QA12, EC 2.7.4.22
  UMP + ATP = UDP + ADP [RHEA:24400]
  Regulation: Inhibited by UTP.
  Location: Cytoplasm
  Function: Catalyzes the reversible phosphorylation of UMP to UDP.
  Evidence for the pathway: by sequence model

Sub-pathway: CTP from UDP
Step 2 of 2: CTP synthase, gene pyrG (Pcryo_1875), UniProt Q1Q9K1, EC 6.3.4.2
  UTP + L-glutamine + ATP + H2O = CTP + L-glutamate + ADP + phosphate + 2 H(+) [RHEA:26426]
  L-glutamine + H2O = L-glutamate + NH4(+) [RHEA:15889]
  UTP + NH4(+) + ATP = CTP + ADP + phosphate + 2 H(+) [RHEA:16597]
  Regulation: Allosterically activated by GTP, when glutamine is the substrate; GTP has no effect on the reaction when ammonia is the substrate. The allosteric effector GTP functions by stabilizing the protein conformation that binds the tetrahedral intermediate(s) formed during glutamine hydrolysis. Inhibited by the product CTP, via allosteric rather than competitive inhibition.
  Function: Catalyzes the ATP-dependent amination of UTP to CTP with either L-glutamine or ammonia as the source of nitrogen. Regulates intracellular CTP levels through interactions with the four ribonucleotide triphosphates.
  Evidence for the pathway: by sequence model
